L-lysine biosynthesis via DAP pathway in Prosthecochloris aestuarii (strain DSM 271 / SK 413)

Class: Amino-acid biosynthesis

Sub-pathway: (S)-tetrahydrodipicolinate from L-aspartate
Step 3 of 4: 4-hydroxy-tetrahydrodipicolinate synthase, gene dapA (Paes_0536), UniProt B4S5J5, EC 4.3.3.7
  L-aspartate 4-semialdehyde + pyruvate = (2S,4S)-4-hydroxy-2,3,4,5-tetrahydrodipicolinate + H2O + H(+) [RHEA:34171]
  Location: Cytoplasm
  Function: Catalyzes the condensation of (S)-aspartate-beta-semialdehyde [(S)-ASA] and pyruvate to 4-hydroxy-tetrahydrodipicolinate (HTPA).
  Evidence for the pathway: by sequence model
